GM2 (cpd02996) in ModelSEED biochemistry

formula C50H85N3O26R, charge -1, mass 1144.0; SMILES *C(=O)N[C@@H](CO[C@@H]1O[C@H](CO)[C@@H](O[C@@H]2O[C@H](CO)[C@H](O[C@@H]3O[C@H](CO)[C@H](O)[C@H](O)[C@H]3NC(C)=O)[C@H](O[C@]3(C(=O)[O-])C[C@H](O)[C@@H](NC(C)=O)[C@H]([C@H](O)[C@H](O)CO)O3)[C@H]2O)[C@H](O)[C@H]1O)[C@H](O)/C=C/CCCCCCCCCCCCC

Synonyms: GalNAc-beta1->4(Neu5Ac-alpha2->3)Gal-beta1->4Glc-beta1->1'Cer; Ganglioside; N-Acetyl-D-galactosaminyl-(N-acetylneuraminyl)-D-galactosyl-1,4- beta-D-glucosyl-N-acylsphingosine; N-Acetyl-D-galactosaminyl-(N-acetylneuraminyl)-D-galactosyl-1,4-beta-D-glucosyl-N-acylsphingosine; N-Acetyl-D-galactosaminyl-(N-acetylneuraminyl)-D-galactosyl-D- glucosylceramide; N-Acetyl-D-galactosaminyl-(N-acetylneuraminyl)-D-galactosyl-D-glucosylceramide; N-Acetyl-D-galactosaminyl-1,4-beta-N-acetylneuraminyl-2,3-alpha-D- galactosyl-1,4-beta-D-glucosylceramide; N-acetyl-beta-D-galactosaminyl-(1->4)-[alpha-N-acetylneuraminosyl-(2->3)]-beta-D-galactosyl-(1->4)-beta-D-glucosylceramide anion

KEGG C01808, C04884, G00109; ChEBI 71502

Formed in:
- UDP-N-acetyl-D-galactosamine + GM3 <=> UDP + H+ + GM2 (rxn06736, EC 2.4.1.92)
- CMP-N-acetylneuraminate + GA2 <=> CMP + H+ + GM2 (rxn06748, EC 2.4.99.9)
- H2O + GM1 <=> Galactose + GM2 (rxn06751, EC 3.2.1.23)
- H2O + GM1 <=> Galactose + GM2 (rxn11612, EC 3.2.1.23)
- H2O + GM1 <=> beta D-Galactose + GM2 (rxn15483, EC 3.2.1.23)
- H2O + GM1 <=> alpha-D-Galactose + GM2 (rxn15484, EC 3.2.1.23)
- GM3 + UDP-GalNAc <=> UDP + H+ + GM2 (rxn48764)
Consumed in:
- H2O + GM2 <=> N-Acetyl-D-chondrosamine + GM3 (rxn06737, EC 3.2.1.52)
- UDP-galactose + GM2 <=> UDP + H+ + GM1 (rxn06749, EC 2.4.1.62)
- CMP-N-acetylneuraminate + GM2 <=> CMP + H+ + GD2 (rxn06750, EC 2.4.99.8)
- H2O + GM2 <=> Neu5Ac + GA2 (rxn06752, EC 3.2.1.18)
- H2O + GM2 <=> N-Acetyl-beta-D-galactosamine + GM3 (rxn15478, EC 3.2.1.52)
- H2O + GM2 <=> GA2 + N-Acetyl-alpha-neuraminate (rxn15485, EC 3.2.1.18)
- H2O + GM2 <=> GA2 + N-Acetyl-beta-neuraminate (rxn15486, EC 3.2.1.18)
- GM2 + UDP-D-galactopyranose <=> UDP + H+ + GM1 (rxn49092)